MEU1 (SGD:S000004007)
GO-CAM causal activity model. Organism: Saccharomyces cerevisiae S288C.

Annotated activities:
- MEU1 has S-methyl-5-thioadenosine phosphorylase activity [PMID 14506228]
- MEU1 has mRNA binding [PMID 21124907]
- MEU1 acts in L-glutamate biosynthetic process [PMID 8807288]
- MEU1 acts in L-methionine cycle [PMID 18625006]
Other statements:
- MEU1 (located in cytoplasm) [PMID 8807288]